Reaction: L-Ornithine <-> CO2 + Putrescine (SABIO-RK)

Aquifex aeolicus: ornithine decarboxylase (EC 4.1.1.17), speC (O66940). Source: Phylogenetic diversity and the structural basis of substrate specificity in the beta/alpha- barrel fold basic amino acid decarboxylases (PMID 17626020).
  - L-Ornithine => Putrescine + CO2; cofactor Pyridoxal phosphate; rate law Michaelis-Menten; recombinant; pH 8, 37 °C; Km(L-Ornithine) 0.0067 ± 0.001 M, kcat 1.2 ± 0.1 s^-1, concentration(Pyridoxal phosphate) 5e-05 M, kcat/Km(L-Ornithine) 180 M^-1 s^-1
  - L-Ornithine => Putrescine + CO2; cofactor Pyridoxal phosphate; rate law Michaelis-Menten; recombinant; pH 7, 63 °C; concentration(Pyridoxal phosphate) 0.00025 M, Km(L-Ornithine) 0.06 ± 0.003 M, kcat 43 ± 1 s^-1, kcat/Km(L-Ornithine) 720 M^-1 s^-1
  - L-Ornithine => Putrescine + CO2; cofactor Pyridoxal phosphate; rate law Michaelis-Menten; recombinant; pH 6, 63 °C; Km(L-Ornithine) 0.112 ± 0.028 M, kcat 84 ± 13 s^-1, concentration(Pyridoxal phosphate) 0.00025 M, kcat/Km(L-Ornithine) 750 M^-1 s^-1
  - L-Ornithine => Putrescine + CO2; cofactor Pyridoxal phosphate; rate law Michaelis-Menten; recombinant; pH 8.1, 80 °C; Km(L-Ornithine) 0.112 ± 0.014 M, concentration(Pyridoxal phosphate) 5e-05 M, kcat/Km(L-Ornithine) 670 M^-1 s^-1, kcat 75 ± 6 s^-1
  - L-Ornithine => Putrescine + CO2; cofactor Pyridoxal phosphate; rate law Michaelis-Menten; recombinant; pH 9, 80 °C; concentration(Pyridoxal phosphate) 5e-05 M, kcat/Km(L-Ornithine) 680 M^-1 s^-1, kcat 61 ± 7 s^-1, Km(L-Ornithine) 0.091 ± 0.018 M
  - L-Ornithine => Putrescine + CO2; cofactor Pyridoxal phosphate; rate law Michaelis-Menten; recombinant; pH 10, 80 °C; Km(L-Ornithine) 0.129 ± 0.029 M, concentration(Pyridoxal phosphate) 5e-05 M, kcat/Km(L-Ornithine) 600 M^-1 s^-1, kcat 77 ± 11 s^-1
  - L-Ornithine => Putrescine + CO2; cofactor Pyridoxal phosphate; rate law Michaelis-Menten; recombinant; pH 7, 63 °C; concentration(Pyridoxal phosphate) 0.00025 M, kcat 98 ± 9 s^-1, kcat/Km(L-Ornithine) 700 M^-1 s^-1, Km(L-Ornithine) 0.141 ± 0.019 M
Bartonella henselae: ornithine decarboxylase (EC 4.1.1.17), BH12730 (A0A0R4J8C9). Source: Phylogenetic diversity and the structural basis of substrate specificity in the beta/alpha- barrel fold basic amino acid decarboxylases (PMID 17626020).
  - L-Ornithine => CO2 + Putrescine; cofactor Pyridoxal phosphate; rate law Michaelis-Menten; recombinant; pH 8, 37 °C; concentration(Pyridoxal phosphate) 5e-05 M, kcat 7.9 ± 0.2 s^-1, kcat/Km(L-Ornithine) 4.2e+04 M^-1 s^-1, Km(L-Ornithine) 0.00019 ± 1e-05 M
Giardia lamblia: ornithine decarboxylase (EC 4.1.1.17), GL50803_0094582 (A8BFD3). Source: Phylogenetic diversity and the structural basis of substrate specificity in the beta/alpha- barrel fold basic amino acid decarboxylases (PMID 17626020).
  - L-Ornithine => CO2 + Putrescine; cofactor Pyridoxal phosphate; rate law Michaelis-Menten; recombinant; pH 8, 37 °C; kcat 8.6 ± 0.7 s^-1, kcat/Km(L-Ornithine) 4.5e+04 M^-1 s^-1, concentration(Pyridoxal phosphate) 5e-05 M, Km(L-Ornithine) 0.00019 ± 4e-05 M
Homo sapiens: ornithine decarboxylase (EC 4.1.1.17), ODC1 (P11926). Source: Inhibition of human ornithine decarboxylase activity by enantiomers of difluoromethylornithine (PMID 12859253).
  - L-Ornithine => CO2 + Putrescine; inhibited by L-Difluoromethylornithine
  - L-Ornithine => Putrescine + CO2; inhibited by D-Difluoromethylornithine
  - L-Ornithine => Putrescine + CO2; inhibited by Difluoromethylornithine
Lactobacillus sp.: ornithine decarboxylase (EC 4.1.1.17).
  - L-Ornithine => CO2 + Putrescine; pH 8; Km(L-Ornithine) 0.5 M
Lactobacillus sp.: ornithine decarboxylase (EC 4.1.1.17), odcI (P43099). Source: The GTP effector site of ornithine decarboxylase from Lactobacillus 30a: kinetic and structural characterization (PMID 9405048).
  - L-Ornithine => Putrescine + CO2; activated by GTP; cofactor Pyridoxal phosphate; pH 5.8; Kd(GTP) 1.1e-07 ± 1e-08 M, Km(L-Ornithine) 0.001 ± 0.0003 M, concentration(GTP) 0.0001 M
  - L-Ornithine => Putrescine + CO2; activated by GTP; cofactor Pyridoxal phosphate; pH 7.6; concentration(GTP) 0.0001 M, Km(L-Ornithine) 0.001 ± 0.0003 M
  - L-Ornithine => CO2 + Putrescine; activated by GTP; cofactor Pyridoxal phosphate; pH 8; Kd(GTP) 1.6e-06 ± 2e-07 M, concentration(GTP) 0.0001 M, Km(L-Ornithine) 0.001 ± 0.0003 M
  - L-Ornithine => CO2 + Putrescine; cofactor Pyridoxal phosphate; pH 5.8; Km(L-Ornithine) 0.0012 ± 0.0004 M
  - L-Ornithine => Putrescine + CO2; cofactor Pyridoxal phosphate; pH 7.6; Km(L-Ornithine) 0.005 ± 0.026 M
Leishmania donovani: ornithine decarboxylase (EC 4.1.1.17), P27116. Source: Formation of functional cross- species heterodimers of ornithine decarboxylase (PMID 7947774).
  - L-Ornithine => CO2 + Putrescine; cofactor Pyridoxal phosphate; rate law Michaelis-Menten; recombinant; pH 8, 37 °C; concentration(Pyridoxal phosphate) 5e-05 M, kcat 7.7 ± 0.2 s^-1, concentration(unknown compound) 0.0001 to 0.0025 mg/ml, kcat/Km(L-Ornithine) 1.9e+04 ± 1800 M^-1 s^-1, Km(L-Ornithine) 0.00042 ± 3.9e-05 M, concentration(L-Ornithine) 2.5e-05 to 0.005 M
  - L-Ornithine => CO2 + Putrescine; cofactor Pyridoxal phosphate
  - L-Ornithine => Putrescine + CO2; inhibited by alpha-Methylornithine; cofactor Pyridoxal phosphate; rate law Inhibition; recombinant; pH 8, 37 °C; concentration(unknown compound) 0.05 to 0.2 mg/ml, concentration(Pyridoxal phosphate) 5e-05 M, Ki(alpha-Methylornithine) 0.00047 ± 1.8e-05 M
  - L-Ornithine => Putrescine + CO2; cofactor Pyridoxal phosphate; rate law Product inhibition; recombinant; pH 8, 37 °C; concentration(Pyridoxal phosphate) 5e-05 M, Ki(Putrescine) 0.00061 ± 3.2e-05 M, concentration(unknown compound) 0.05 to 0.2 mg/ml
  - L-Ornithine => CO2 + Putrescine; inhibited by Difluoromethylornithine; cofactor Pyridoxal phosphate; rate law Inhibition; recombinant; pH 8, 37 °C; Ki(Difluoromethylornithine) 0.00017 ± 7e-05 M, concentration(Pyridoxal phosphate) 5e-05 M, concentration(unknown compound) 0.05 to 0.2 mg/ml, concentration(Difluoromethylornithine) 2.5e-05 to 0.0006 M
Mammalia: ornithine decarboxylase (EC 4.1.1.17). Source: Mathematical modeling of polyamine metabolism in mammals (PMID 16709566).
  - L-Ornithine => CO2 + Putrescine; rate law Michaelis-Menten with product inhibition; concentration(Putrescine) 1e-08 M, Km(L-Ornithine) 6e-05 M, Vmax 2.132e-08 M s^-1, volume 1 l, Ki(Putrescine) 0.0013 M, concentration(L-Ornithine) 0.0003 M
Methanosarcina mazei: ornithine decarboxylase (EC 4.1.1.17), MM_3185 (Q8PS97). Source: Phylogenetic diversity and the structural basis of substrate specificity in the beta/alpha- barrel fold basic amino acid decarboxylases (PMID 17626020).
  - L-Ornithine => CO2 + Putrescine; cofactor Pyridoxal phosphate; rate law Michaelis-Menten; recombinant; pH 8, 37 °C; kcat/Km(L-Ornithine) 5.3e+04 M^-1 s^-1, Km(L-Ornithine) 0.00012 ± 3e-05 M, concentration(Pyridoxal phosphate) 5e-05 M, kcat 6.4 ± 0.5 s^-1
  - L-Ornithine => Putrescine + CO2; inhibited by Difluoromethylornithine; cofactor Pyridoxal phosphate; rate law Inhibition; recombinant; pH 7.5, 37 °C; concentration(L-Ornithine) 0.01 M, Ki(Difluoromethylornithine) 0.00017 M, kinact/Ki(Difluoromethylornithine) 170 M^-1 s^-1, concentration(Pyridoxal phosphate) 5e-05 M, kinact 0.02833 s^-1
Mus musculus: ornithine decarboxylase (EC 4.1.1.17), Odc1 (P00860). Source: Formation of functional cross- species heterodimers of ornithine decarboxylase (PMID 7947774).
  - L-Ornithine => CO2 + Putrescine; cofactor Pyridoxal phosphate; rate law Michaelis-Menten; recombinant; pH 8, 37 °C; concentration(Pyridoxal phosphate) 5e-05 M, Km(L-Ornithine) 9e-05 ± 7.9e-06 M, kcat/Km(L-Ornithine) 8.7e+04 ± 8400 M^-1 s^-1, concentration(unknown compound) 0.0001 to 0.0025 mg/ml, concentration(L-Ornithine) 2.5e-05 to 0.005 M, kcat 7.8 ± 0.3 s^-1
  - L-Ornithine => CO2 + Putrescine; cofactor Pyridoxal phosphate
  - L-Ornithine => Putrescine + CO2; inhibited by alpha-Methylornithine; cofactor Pyridoxal phosphate; rate law Inhibition; recombinant; pH 8, 37 °C; Ki(alpha-Methylornithine) 0.0001 ± 1.9e-05 M, concentration(unknown compound) 0.05 to 0.2 mg/ml, concentration(Pyridoxal phosphate) 5e-05 M
  - L-Ornithine => Putrescine + CO2; cofactor Pyridoxal phosphate; rate law Product inhibition; recombinant; pH 8, 37 °C; concentration(Pyridoxal phosphate) 5e-05 M, concentration(unknown compound) 0.05 to 0.2 mg/ml, Ki(Putrescine) 0.00061 ± 5.8e-05 M
  - L-Ornithine => Putrescine + CO2; inhibited by Difluoromethylornithine; cofactor Pyridoxal phosphate; rate law Inhibition; recombinant; pH 8, 37 °C; concentration(Pyridoxal phosphate) 5e-05 M, concentration(Difluoromethylornithine) 2.5e-05 to 0.0006 M, Ki(Difluoromethylornithine) 3.8e-05 ± 2.9e-06 M, concentration(unknown compound) 0.05 to 0.2 mg/ml
Mus musculus: ornithine decarboxylase (EC 4.1.1.17), Odc1 (P00860), P07805. Source: Formation of functional cross- species heterodimers of ornithine decarboxylase (PMID 7947774).
  - L-Ornithine => Putrescine + CO2; cofactor Pyridoxal phosphate
  values for wildtype N-terminal His6-tagged, pH 8.0, 37.0 °C: Km(L-Ornithine) 9e-05 M, kcat(L-Ornithine) 7.8 s^-1, kcat/Km(L-Ornithine) 8.7e+04 M^-1 s^-1
  values for mutant K69A:C360A heterodimer N-terminal His6-tagged, pH 8.0, 37.0 °C: Km(L-Ornithine) 5.1e-05 M, kcat(L-Ornithine) 9.2 s^-1, kcat/Km(L-Ornithine) 1.8e+05 M^-1 s^-1
  values for mutant mouse-K69A:trypanosoma-C360A heterodimer N-terminal His6-tagged, pH 8.0, 37.0 °C: Km(L-Ornithine) 0.00026 M, kcat(L-Ornithine) 9.7 s^-1, kcat/Km(L-Ornithine) 3.7e+04 M^-1 s^-1
Neurospora crassa: ornithine decarboxylase (EC 4.1.1.17), spe-1 (P27121). Source: Polyamine-deficient neurospora crassa mutants and synthesis of cadaverine (PMID 6214545).
  - L-Ornithine => Putrescine + CO2; tissue mycelium; rate law Michaelis-Menten; pH 7.1, 37 °C; Km(L-Ornithine) 0.0003 M, Vmax 4.053e-07 mol s^-1 g^-1, concentration(L-Ornithine) 0 to 0.005 M
Nicotiana glutinosa: ornithine decarboxylase (EC 4.1.1.17), ODC (Q9FPK5). Source: Identification of essential active-site residues in ornithine decarboxylase of Nicotiana glutinosa decarboxylating both L-ornithine and L-lysine (PMID 11736657).
  - L-Ornithine => Putrescine + CO2; cofactor Pyridoxal phosphate; recombinant; pH 8, 37 °C; Km(L-Ornithine) 0.000562 ± 6.1e-05 M, concentration(L-Ornithine) 0.0001 to 0.01 M, kcat/Km(L-Ornithine) 1.5e+05 M^-1 s^-1, Vmax 2.09e-07 ± 1.667e-08 mol s^-1 g^-1, kcat 77.78 ± 6.5 s^-1, concentration(Pyridoxal phosphate) 0.001 M
  - L-Ornithine => CO2 + Putrescine; cofactor Pyridoxal phosphate
  - L-Ornithine => Putrescine + CO2; cofactor Pyridoxal phosphate
  - L-Ornithine => Putrescine + CO2; inhibited by Eflornithine; cofactor Pyridoxal phosphate; rate law Competitive inhibition; recombinant; pH 8, 37 °C; Ki(Eflornithine) 1.15e-06 M, concentration(Eflornithine) 0 to 1e-06 M, concentration(Pyridoxal phosphate) 0.001 M, concentration(L-Ornithine) 0.0002 to 0.0015 M
Nitrosomonas europaea: ornithine decarboxylase (EC 4.1.1.17), speC (Q82VZ0). Source: Phylogenetic diversity and the structural basis of substrate specificity in the beta/alpha- barrel fold basic amino acid decarboxylases (PMID 17626020).
  - L-Ornithine => Putrescine + CO2; cofactor Pyridoxal phosphate; rate law Michaelis-Menten; recombinant; pH 8, 37 °C; kcat/Km(L-Ornithine) 1500 M^-1 s^-1, Km(L-Ornithine) 0.0023 ± 0.0005 M, kcat 3.5 ± 0.4 s^-1, concentration(Pyridoxal phosphate) 5e-05 M
  - L-Ornithine => Putrescine + CO2; inhibited by Difluoromethylornithine; cofactor Pyridoxal phosphate; rate law Inhibition; recombinant; pH 7.5, 37 °C; Ki(Difluoromethylornithine) 0.00023 M, concentration(L-Ornithine) 0.01 M, kinact/Ki(Difluoromethylornithine) 70 M^-1 s^-1, concentration(Pyridoxal phosphate) 5e-05 M, kinact 0.01617 s^-1
Panagrellus redivivus: ornithine decarboxylase (EC 4.1.1.17), ODC (P49725). Source: Panagrellus redivivus ornithine decarboxylase: structure of the gene, expression in Escherichia coli and characterization of the recombinant protein (PMID 8694755).
  - L-Ornithine => Putrescine + CO2; cofactor Pyridoxal phosphate; recombinant; pH 7.5, 25 °C; concentration(L-Ornithine) 0 to 0.0001 M, Km(L-Ornithine) 4.4e-05 ± 3e-06 M, concentration(Pyridoxal phosphate) 0.0001 M
  - L-Ornithine => CO2 + Putrescine; cofactor Pyridoxal phosphate; rate law Competitive product inhibition; recombinant; pH 7.5, 25 °C; concentration(Pyridoxal phosphate) 0.0001 M, concentration(L-Ornithine) 8.3e-06 to 0.0001 M, concentration(Putrescine) 0 to 0.0002 M, Ki(Putrescine) 5.1e-05 M
  - L-Ornithine => Putrescine + CO2; inhibited by alpha-Hydrazino-ornithine; cofactor Pyridoxal phosphate; rate law Competitive inhibition; recombinant; pH 7.5, 25 °C; concentration(Pyridoxal phosphate) 0.0001 M, concentration(L-Ornithine) 0.0001 M, Ki(alpha-Hydrazino-ornithine) 3.4e-07 M
  - L-Ornithine => CO2 + Putrescine; inhibited by alpha-Methylornithine; cofactor Pyridoxal phosphate; rate law Competitive inhibition; recombinant; pH 7.5, 25 °C; concentration(L-Ornithine) 0.0001 M, Ki(alpha-Methylornithine) 4.2e-05 M, concentration(Pyridoxal phosphate) 0.0001 M
  - L-Ornithine => CO2 + Putrescine; inhibited by Eflornithine; cofactor Pyridoxal phosphate; rate law Inhibition; recombinant; pH 7.5, 25 °C; concentration(L-Ornithine) 0.0001 M, concentration(Eflornithine) 5e-06 to 3.6e-05 M, Ki(Eflornithine) 3.4e-05 M, half-life 94.8 s, concentration(Pyridoxal phosphate) 0.0001 M
Paramecium bursaria chlorella virus 1: ornithine decarboxylase (EC 4.1.1.17), A207R (Q84527). Source: Paramecium bursaria chlorella virus-1 encodes an unusual arginine decarboxylase that is a close homolog of eukaryotic ornithine decarboxylases (PMID 15190062).
  - L-Ornithine => Putrescine + CO2; rate law Michaelis-Menten; recombinant; pH 8.2, 37 °C; concentration(L-Ornithine) 0.005 to 0.25 M, kcat/Km(L-Ornithine) 60 M^-1 s^-1, Km(L-Ornithine) 0.18 M, kcat 10 s^-1
  - L-Ornithine => Putrescine + CO2; rate law Michaelis-Menten; recombinant; pH 9, 42 °C; kcat 14 s^-1, concentration(L-Ornithine) 0.005 to 0.25 M, Km(L-Ornithine) 0.046 M, kcat/Km(L-Ornithine) 300 M^-1 s^-1
  - L-Ornithine => Putrescine + CO2; rate law Michaelis-Menten; recombinant; pH 8, 37 °C; Km(L-Ornithine) 0.136 ± 0.044 M, kcat 0.9 to 1 ± 0.2 s^-1, concentration(L-Ornithine) 0 to 0.15 M, kcat/Km(L-Ornithine) 7.4 M^-1 s^-1
  - L-Ornithine => Putrescine + CO2
Physarum polycephalum: ornithine decarboxylase (EC 4.1.1.17). Source: Purification and properties of ornithine decarboxylase from Physarum polycephalum (PMID 6706929).
  - L-Ornithine => Putrescine + CO2; tissue plasmodium; cofactor Pyridoxal phosphate; rate law Michaelis-Menten; pH 8.2, 30 °C; Km(L-Ornithine) 0.0006 M, concentration(Pyridoxal phosphate) 0.0001 M, Vmax 0.0003333 mol s^-1 g^-1
  - L-Ornithine => CO2 + Putrescine; tissue plasmodium; cofactor Pyridoxal phosphate
  - L-Ornithine => CO2 + Putrescine; tissue plasmodium; cofactor Pyridoxal phosphate; rate law Michaelis-Menten; pH 8, 30 °C; Km(Pyridoxal phosphate) 1e-05 M, concentration(Pyridoxal phosphate) 5e-06 to 4e-05 M
  - L-Ornithine => Putrescine + CO2; tissue plasmodium; cofactor Pyridoxal phosphate
Pseudomonas aeruginosa: ornithine decarboxylase (EC 4.1.1.17), speC (Q9HVQ3). Source: Phylogenetic diversity and the structural basis of substrate specificity in the beta/alpha- barrel fold basic amino acid decarboxylases (PMID 17626020).
  - L-Ornithine => CO2 + Putrescine; cofactor Pyridoxal phosphate; rate law Michaelis-Menten; recombinant; pH 8, 37 °C; kcat 12 ± 0.4 s^-1, Km(L-Ornithine) 0.00018 ± 2e-05 M, concentration(Pyridoxal phosphate) 5e-05 M, kcat/Km(L-Ornithine) 6.7e+04 M^-1 s^-1
  - L-Ornithine => Putrescine + CO2; inhibited by Difluoromethylornithine; cofactor Pyridoxal phosphate; rate law Inhibition; recombinant; pH 7.5, 37 °C; concentration(L-Ornithine) 0.01 M, Ki(Difluoromethylornithine) 0.00042 M, kinact 0.0135 s^-1, concentration(Pyridoxal phosphate) 5e-05 M, kinact/Ki(Difluoromethylornithine) 32 M^-1 s^-1
Rattus norvegicus: ornithine decarboxylase (EC 4.1.1.17), Odc1 (P09057). Source: Characterization of arginine decarboxylase in rat brain and liver: distinction from ornithine decarboxylase (PMID 10800966).
  - L-Ornithine => Putrescine + CO2; tissue liver; concentration(L-Ornithine) 0.0001 M, specific enz. activity 4.167e-12 ± 8.333e-13 mol s^-1 g^-1
  - L-Ornithine => CO2 + Putrescine; tissue liver; concentration(L-Ornithine) 0.0001 M, specific enz. activity 2.222e-10 ± 1.667e-11 mol s^-1 g^-1
Rattus norvegicus: arginine decarboxylase (EC 4.1.1.19).
  - L-Ornithine => CO2 + Putrescine; rate law Michaelis-Menten; pH 8.25, 30 °C; Km(L-Ornithine) 0.00025 M, Vmax 2.167e-10 mol s^-1 g^-1, concentration(L-Ornithine) 0 to 0.002 M
Selenomonas ruminantium: ornithine decarboxylase (EC 4.1.1.17), ldc (O50657). Source: Novel characteristics of Selenomonas ruminantium lysine decarboxylase capable of decarboxylating both L-lysine and L-ornithine (PMID 10427692).
  - L-Ornithine => CO2 + Putrescine; cofactor Pyridoxal phosphate; rate law Michaelis-Menten; pH 6, 40 °C; concentration(L-Ornithine) 0.00025 to 0.004 M, kcat 4.83 s^-1, concentration(Pyridoxal phosphate) 5e-05 M, Km(L-Ornithine) 0.0012 M, Vmax 0.0001118 mol s^-1 g^-1, kcat/Km(L-Ornithine) 4000 M^-1 s^-1
  - L-Ornithine => CO2 + Putrescine; inhibited by alpha-Difluoromethyllysine; cofactor Pyridoxal phosphate; rate law Competitive inhibition; pH 6, 40 °C; concentration(Pyridoxal phosphate) 5e-05 M, Ki(alpha-Difluoromethyllysine) 2.8e-05 M, concentration(alpha-Difluoromethyllysine) 0 to 4e-05 M, concentration(L-Ornithine) 0.00025 to 0.004 M
  - L-Ornithine => CO2 + Putrescine; inhibited by Eflornithine; cofactor Pyridoxal phosphate; rate law Competitive inhibition; pH 6, 40 °C; concentration(L-Ornithine) 0.00025 to 0.004 M, concentration(Pyridoxal phosphate) 5e-05 M, Ki(Eflornithine) 8.2e-06 M, concentration(Eflornithine) 0 to 1e-05 M
Thermotoga maritima: ornithine decarboxylase (EC 4.1.1.17), TM_1873 (Q9X2I6). Source: Phylogenetic diversity and the structural basis of substrate specificity in the beta/alpha- barrel fold basic amino acid decarboxylases (PMID 17626020).
  - L-Ornithine => CO2 + Putrescine; cofactor Pyridoxal phosphate; rate law Michaelis-Menten; recombinant; pH 8, 37 °C; kcat 3.2 ± 0.2 s^-1, concentration(Pyridoxal phosphate) 5e-05 M, Km(L-Ornithine) 0.00092 ± 0.00018 M, kcat/Km(L-Ornithine) 3500 M^-1 s^-1
  - L-Ornithine => CO2 + Putrescine; cofactor Pyridoxal phosphate; rate law Michaelis-Menten; recombinant; pH 8.2, 63 °C; Km(L-Ornithine) 0.0012 ± 0.0002 M, kcat 32 ± 1.3 s^-1, kcat/Km(L-Ornithine) 2.7e+04 M^-1 s^-1, concentration(Pyridoxal phosphate) 0.00025 M
  - L-Ornithine => Putrescine + CO2; cofactor Pyridoxal phosphate; rate law Michaelis-Menten; recombinant; pH 7.9, 80 °C; kcat/Km(L-Ornithine) 4e+04 M^-1 s^-1, concentration(Pyridoxal phosphate) 0.00025 M, Km(L-Ornithine) 0.0024 ± 0.0008 M, kcat 95 ± 10 s^-1
Trichomonas vaginalis: ornithine decarboxylase (EC 4.1.1.17). Source: The pathway of arginine catabolism in the parasitic flagellate Trichomonas vaginalis (PMID 6312311).
  - L-Ornithine => CO2 + Putrescine; pH 6, 37 °C; concentration(L-Ornithine) 0 to 0.01 M, Km(L-Ornithine) 0.000134 M, Vmax 4.4e-08 mol s^-1 g^-1
Trypanosoma brucei: ornithine decarboxylase (EC 4.1.1.17), P07805. Source: Paramecium bursaria chlorella virus-1 encodes an unusual arginine decarboxylase that is a close homolog of eukaryotic ornithine decarboxylases (PMID 15190062).
  - L-Ornithine => CO2 + Putrescine
  values for mutant His-tagged D332E, pH 8.0, 37.0 °C: Km(L-Ornithine) 0.0061 M, kcat(L-Ornithine) 10 s^-1, kcat/Km(L-Ornithine) 1600 M^-1 s^-1
Trypanosoma brucei: ornithine decarboxylase (EC 4.1.1.17), P07805. Source: Acidic residues important for substrate binding and cofactor reactivity in eukaryotic ornithine decarboxylase identified by alanine scanning mutagenesis (PMID 7744828).
  - L-Ornithine => Putrescine + CO2; cofactor Pyridoxal phosphate
  - L-Ornithine => CO2 + Putrescine; cofactor Pyridoxal phosphate
  - L-Ornithine => Putrescine + CO2; cofactor N-Methyl-pyridoxal-5'-phosphate
  values for mutant D88A N-terminal His6-tagged, pH 8.0, 37.0 °C: Km(L-Ornithine) 0.0044 M, kcat(L-Ornithine) 0.043 s^-1, kcat/Km(L-Ornithine) 9.8 M^-1 s^-1
  values for mutant E94A N-terminal His6-tagged, pH 8.0, 37.0 °C: Km(L-Ornithine) 0.00046 M, kcat(L-Ornithine) 0.18 s^-1, kcat/Km(L-Ornithine) 390 M^-1 s^-1
  values for mutant D233A N-terminal His6-tagged, pH 8.0, 37.0 °C: Km(L-Ornithine) 0.00067 M, kcat(L-Ornithine) 0.058 s^-1, kcat/Km(L-Ornithine) 87 M^-1 s^-1
  values for mutant E274A N-terminal His6-tagged, pH 8.0, 37.0 °C: Km(L-Ornithine) 0.0028 M, kcat(L-Ornithine) 0.15 s^-1, kcat/Km(L-Ornithine) 54 M^-1 s^-1
  values for mutant D361A N-terminal His6-tagged, pH 8.0, 37.0 °C: Km(L-Ornithine) 0.45 M, kcat(L-Ornithine) 3.1 s^-1, kcat/Km(L-Ornithine) 6.7 M^-1 s^-1
  values for mutant D361E N-terminal His6-tagged, pH 8.0, 37.0 °C: Km(L-Ornithine) 0.031 M, kcat(L-Ornithine) 0.29 s^-1, kcat/Km(L-Ornithine) 9.4 M^-1 s^-1
Trypanosoma brucei: ornithine decarboxylase (EC 4.1.1.17), P07805. Source: Formation of functional cross- species heterodimers of ornithine decarboxylase (PMID 7947774).
  - L-Ornithine => CO2 + Putrescine; cofactor Pyridoxal phosphate; rate law Michaelis-Menten; recombinant; pH 8, 37 °C; concentration(unknown compound) 0.0001 to 0.0025 mg/ml, kcat/Km(L-Ornithine) 4.1e+04 ± 2300 M^-1 s^-1, kcat 7.4 ± 0.08 s^-1, concentration(Pyridoxal phosphate) 5e-05 M, Km(L-Ornithine) 0.00018 ± 1.1e-05 M, concentration(L-Ornithine) 2.5e-05 to 0.005 M
  - L-Ornithine => Putrescine + CO2; cofactor Pyridoxal phosphate
  - L-Ornithine => Putrescine + CO2; inhibited by alpha-Methylornithine; cofactor Pyridoxal phosphate; rate law Inhibition; recombinant; pH 8, 37 °C; concentration(Pyridoxal phosphate) 5e-05 M, concentration(unknown compound) 0.05 to 0.2 mg/ml, Ki(alpha-Methylornithine) 0.00048 ± 4.7e-05 M
  - L-Ornithine => CO2 + Putrescine; cofactor Pyridoxal phosphate; rate law Product inhibition; recombinant; pH 8, 37 °C; concentration(Pyridoxal phosphate) 5e-05 M, concentration(unknown compound) 0.05 to 0.2 mg/ml, Ki(Putrescine) 0.00035 ± 4.3e-05 M
  - L-Ornithine => CO2 + Putrescine; inhibited by Difluoromethylornithine; cofactor Pyridoxal phosphate; rate law Inhibition; recombinant; pH 8, 37 °C; Ki(Difluoromethylornithine) 0.00013 ± 3.8e-05 M, concentration(Difluoromethylornithine) 2.5e-05 to 0.0006 M, concentration(unknown compound) 0.05 to 0.2 mg/ml, concentration(Pyridoxal phosphate) 5e-05 M
Trypanosoma brucei: ornithine decarboxylase (EC 4.1.1.17), P07805, Odc1 (P00860). Source: Formation of functional cross- species heterodimers of ornithine decarboxylase (PMID 7947774).
  - L-Ornithine => CO2 + Putrescine; cofactor Pyridoxal phosphate
  values for wildtype N-terminal His6-tagged, pH 8.0, 37.0 °C: Km(L-Ornithine) 0.00018 M, kcat(L-Ornithine) 7.4 s^-1, kcat/Km(L-Ornithine) 4.1e+04 M^-1 s^-1
  values for mutant K69A:C360A heterodimer N-terminal His6-tagged, pH 8.0, 37.0 °C: Km(L-Ornithine) 0.00024 M, kcat(L-Ornithine) 7.8 s^-1, kcat/Km(L-Ornithine) 3.3e+04 M^-1 s^-1
  values for mutant trypanosoma-K69A:mouse-C360A heterodimer N-terminal His6-tagged, pH 8.0, 37.0 °C: Km(L-Ornithine) 4.9e-05 M, kcat(L-Ornithine) 9.1 s^-1, kcat/Km(L-Ornithine) 1.9e+05 M^-1 s^-1
Trypanosoma brucei brucei: ornithine decarboxylase (EC 4.1.1.17), P07805. Source: Ornithine decarboxylase promotes catalysis by binding the carboxylate in a buried pocket containing phenylalanine 397 (PMID 12627959).
  - L-Ornithine => Putrescine + CO2
  values for mutant F397A, 37.0 °C: Km(L-Ornithine) 0.00037 M, kcat(L-Ornithine) 0.059 s^-1
Trypanosoma brucei brucei: ornithine decarboxylase (EC 4.1.1.17), P07805. Source: Trypanosoma brucei ornithine decarboxylase: enzyme purification, characterization, and expression in Escherichia coli (PMID 3056933).
  - L-Ornithine => CO2 + Putrescine; tissue trypomastigote; cofactor Pyridoxal phosphate; rate law Michaelis-Menten; pH 7.2, 37 °C; Km(L-Ornithine) 0.00028 ± 3e-05 M, concentration(unknown compound) 6e-06 mg/ml, concentration(L-Ornithine) 5e-05 to 0.001 M, concentration(Pyridoxal phosphate) 5e-05 M
  - L-Ornithine => Putrescine + CO2; tissue trypomastigote; inhibited by Eflornithine; cofactor Pyridoxal phosphate; rate law Inhibition; pH 7.5, 30 °C; Ki(Eflornithine) 0.00022 ± 7e-05 M, concentration(Pyridoxal phosphate) 5e-05 M, concentration(Eflornithine) 0 to 0.0005 M, half-life 162 ± 30 s
  - L-Ornithine => CO2 + Putrescine; tissue trypomastigote; cofactor Pyridoxal phosphate; rate law Michaelis-Menten; recombinant; pH 7.2, 37 °C; concentration(unknown compound) 2e-05 mg/ml, Km(L-Ornithine) 0.00033 ± 8e-05 M, concentration(L-Ornithine) 5e-05 to 0.001 M, concentration(Pyridoxal phosphate) 5e-05 M
  - L-Ornithine => Putrescine + CO2; tissue trypomastigote; inhibited by Eflornithine; cofactor Pyridoxal phosphate; rate law Inhibition; recombinant; pH 7.5, 30 °C; Ki(Eflornithine) 0.00016 ± 6e-05 M, half-life 108 ± 24 s, concentration(Pyridoxal phosphate) 5e-05 M, concentration(Eflornithine) 0 to 0.0005 M
Vibrio cholerae: diaminobutyrate decarboxylase (EC 4.1.1.86). Source: An alternative polyamine biosynthetic pathway is widespread in bacteria and essential for biofilm formation in Vibrio cholerae (PMID 19196710).
  - L-Ornithine => CO2 + Putrescine; cofactor Pyridoxal phosphate; rate law Michaelis-Menten; recombinant; pH 8, 37 °C; kcat/Km(L-Ornithine) 49 M^-1 s^-1, concentration(Pyridoxal phosphate) 5e-05 M, kcat 0.54 ± 0.02 s^-1, concentration(unknown compound) 1.5e-06 M, concentration(L-Ornithine) 0.002 to 0.04 M, Km(L-Ornithine) 0.0111 ± 0.0009 M
Vibrio vulnificus: ornithine decarboxylase (EC 4.1.1.17), A0A3Q0KZG4. Source: Phylogenetic diversity and the structural basis of substrate specificity in the beta/alpha- barrel fold basic amino acid decarboxylases (PMID 17626020).
  - L-Ornithine => CO2 + Putrescine; cofactor Pyridoxal phosphate; rate law Michaelis-Menten; recombinant; pH 8, 37 °C; Km(L-Ornithine) 0.0017 ± 0.0001 M, kcat/Km(L-Ornithine) 1.7e+04 M^-1 s^-1, concentration(Pyridoxal phosphate) 5e-05 M, kcat 29 ± 0.4 s^-1
  - L-Ornithine => Putrescine + CO2; inhibited by Difluoromethylornithine; cofactor Pyridoxal phosphate; rate law Inhibition; recombinant; pH 7.5, 37 °C; concentration(Pyridoxal phosphate) 5e-05 M, concentration(L-Ornithine) 0.01 M, Ki(Difluoromethylornithine) 0.00022 M, kinact/Ki(Difluoromethylornithine) 180 M^-1 s^-1, kinact 0.04 s^-1